STRAP: innate immunity interactions
Curated in InnateDB. Organism: Homo sapiens.

- BMI1 physically associates with STRAP (physical association). coimmunoprecipitation, epithelial cell, prostate gland, PMID 24457600